Caption: Synthesis of conformationally restricted nicotine analogue (R)-12 reported in 2015 by Kristensen and co-workers []. The catalytic species involved in the synthetic pathway are indicated in blue.
Paper: Synthetic Methods for the Preparation of Conformationally Restricted Analogues of Nicotine. Biswajit Panda, et al. Molecules. 2021 Dec;26(24):7544. PMC8706964, SF11
Pathway figure: Synthetic Methods for the Preparation of Conformationally Restricted Analogues of Nicotine
